MNXR189327: 2-Methoxy-6-Polyprenyl-1, 4-Benzoquinol Methylase

Reaction: S-adenosyl-L-homocysteine + H(+) + 5-methoxy-2-methyl-3-(all-trans-decaprenyl)benzene-1,4-diol = S-adenosyl-L-methionine + 2-methoxy-6-(all-trans-decaprenyl)benzene-1,4-diol
Mass and charge balanced.
Compounds:
- S-adenosyl-L-homocysteine (MNXM1102167; chebi:57856), C14H20N6O5S, charge 0, SMILES NC1=NC=NC2=C1N=CN2[C@@H]1O[C@H](CSCC[C@H]([NH3+])C(=O)[O-])[C@@H](O)[C@H]1O
- H(+) (MNXM1; mnx:PROTON), H, charge 1, SMILES [H+]
- 5-methoxy-2-methyl-3-(all-trans-decaprenyl)benzene-1,4-diol (MNXM9808; chebi:64181), C58H90O3, charge 0, SMILES COC1=C(O)C(C/C=C(\C)CC/C=C(\C)CC/C=C(\C)CC/C=C(\C)CC/C=C(\C)CC/C=C(\C)CC/C=C(\C)CC/C=C(\C)CC/C=C(\C)CCC=C(C)C)=C(C)C(O)=C1
- S-adenosyl-L-methionine (MNXM1363767; chebi:59789), C15H23N6O5S, charge 1, SMILES C[S+](CC[C@H]([NH3+])C(=O)[O-])C[C@H]1O[C@@H](N2C=NC3=C2N=CN=C3N)[C@H](O)[C@@H]1O
- 2-methoxy-6-(all-trans-decaprenyl)benzene-1,4-diol (MNXM9809; chebi:64180), C57H88O3, charge 0, SMILES COC1=C(O)C(C/C=C(\C)CC/C=C(\C)CC/C=C(\C)CC/C=C(\C)CC/C=C(\C)CC/C=C(\C)CC/C=C(\C)CC/C=C(\C)CC/C=C(\C)CCC=C(C)C)=CC(O)=C1
EC numbers: 2.1.1.201 (2-methoxy-6-polyprenyl-1,4-benzoquinol methylase)

The same reaction in each source database:
- BiGG HMR_6908 (2-Methoxy-6-Polyprenyl-1, 4-Benzoquinol Methylase): S-Adenosyl-L-homocysteine + H+ + 6-Methoxy-3-Methyl-2-All-Trans-Decaprenyl-1,4-Benzoquinol = S-Adenosyl-L-methionine + 2-Methoxy-6-All Trans-Decaprenyl-2-Methoxy-1,4-Benzoquinol
- MetaCyc RXN-9235: S-adenosyl-L-methionine + all trans-decaprenyl-2-methoxy-6-1,4-benzoquinol => H+ + 6-methoxy-3-methyl-2-all-trans-decaprenyl-1,4-benzoquinol + S-adenosyl-L-homocysteine
- Rhea 44764: 2-methoxy-6-(all-trans-decaprenyl)benzene-1,4-diol + S-adenosyl-L-methionine = 5-methoxy-2-methyl-3-(all-trans-decaprenyl)benzene-1,4-diol + S-adenosyl-L-homocysteine + H(+)
- ModelSEED rxn22110 (RXN-9235.c): S-Adenosyl-L-methionine + 2-methoxy-6-all trans-decaprenyl-2-methoxy-1,4-benzoquinol = S-Adenosyl-homocysteine + H+ + 6-methoxy-3-methyl-2-all-trans-decaprenyl-1,4-benzoquinol
- VMH HMR_6908: S-Adenosyl-L-methionine + 2-Methoxy-6-All Trans-Decaprenyl-2-Methoxy-1,4-Benzoquinol => h + S-Adenosyl-L-homocysteine + 6-Methoxy-3-Methyl-2-All-Trans-Decaprenyl-1,4-Benzoquinol
